Possible Homo sapiens genes, matched automatically to the figure's text: MSMP, CHEK2

Caption: A schematic diagram illustrating miR-107 and GRN function in the balance between radiosensitivity and radioresistance in PC-3 cells. Left: MiR-107 is repressed and GRN induced in PC-3 cells following exposure to IR. p21 and CHK2, both cell cycle regulators, is activated or phosphorylated in response to DNA damage induced by IR, resulting in G1/S and G2/M arrest, which allows for repair of DNA damage and maintenance of genomic integrity. Right: Elevated miR-107 represses GRN expression by directly targeting GRN mRNA. Upon miR-107 overexpression and GRN knockdown, flow cytometry showed more prominent G1/S arrest and/or G2 check point abrogation (G2/M transit), and annexin V binding assays revealed delayed apoptosis after IR. Consequently, miR-107 sensitizes cancer cells to IR by down-regulating the p21 pathway or directly repressing CHK2 phosphorylation to modulate cell cycle checkpoint function.
Paper: MicroRNA-107 enhances radiosensitivity by suppressing granulin in PC-3 prostate cancer cells. Hua-Cheng Lo, et al. Sci Rep. 2020;10:14584. PMC7471693, F6
Pathway figure: Schematic diagram illustrating miR-107 and GRN function in the balance between radiosensitivity and radioresistance in PC-3 cells
